TLK2
Type: protein
Organism: Homo sapiens
Identifier: Q86UE8
Protein name: Serine/threonine-protein kinase tousled-like 2

Curated causal relations that act on it:
- CHEK1 (Serine/threonine-protein kinase Chk1) down-regulates the activity of TLK2 by phosphorylation at Ser750 (PHIRKSVsTSSPAGA).
  Evidence (PMID 12955071; in vitro): Chk1 phosphorylates GST-fusion fragments of TLK1 in vitro.When Chk1 protein was depleted in cells transfected with pSuper-Chk1, TLK activity was not suppressed after short aphidicolin treatment of S-phase cells (Figure 8a, b).